MNXR112981: S-(2E,6E)-farnesyl-L-cysteine oxidase

Reaction: (2E,6E)-farnesal (MNXM1368735) + H2O2 (MNXM732620) + L-cysteine (MNXM738068) = S-(2E,6E)-farnesyl-L-cysteine (MNXM4102) + O2 (MNXM735438) + H2O (WATER)
Mass and charge balanced.
EC numbers: 1.8.3.5 (prenylcysteine oxidase); 1.8.3.6 (farnesylcysteine lyase)

The same reaction in each source database:
- KEGG R09562 (S-(2E,6E)-farnesyl-L-cysteine oxidase): Farnesylcysteine + Oxygen + H2O <=> 2-trans,6-trans-Farnesal + L-Cysteine + Hydrogen peroxide
- MetaCyc RXN-11623: S-(2E,6E)-farnesyl-L-cysteine + dioxygen + H2O => (2E,6E)-farnesal + L-cysteine + hydrogen peroxide
- Rhea 30231: S-(2E,6E)-farnesyl-L-cysteine + O2 + H2O = (2E,6E)-farnesal + L-cysteine + H2O2
- ModelSEED rxn16406 (S-(2E,6E)-farnesyl-L-cysteine oxidase; FC lyase; FCLY; R09562; farnesylcysteine lyase): H2O + O2 + Farnesylcysteine = H2O2 + L-Cysteine + 2-trans,6-trans-Farnesal
- ModelSEED rxn22000 (farnesylcysteine lyase; FC lyase; FCLY; RXN-11623.v; S-(2E,6E)-farnesyl-L-cysteine oxidase): H2O + O2 + Farnesylcysteine = H2O2 + L-Cysteine + 2-trans,6-trans-Farnesal
- VMH HMR_7170: Water + O2 + Farnesylcysteine => Hydrogen peroxide + L-cysteine + Farnesal
